Pathway figure: Regulation of the NFKB1 signaling pathway by Nedd4-1(NE)
Paper: Negative regulation of the NF-κB pathway by the ubiquitin ligase Nedd4-1(NE). Avinash Persaud, et al. Commun Biol. 2026;9(NA). PMC12993049, F5

Caption: Nedd4-1(NE) inhibits TNFα-induced activation of the NF-κB pathway by suppressing both IKKβ and NF-κB1. The interaction between Nedd4-1(NE) and NF-kB1 requires Nedd4-1(NE) mediated ubiquitination of KPC1, which acts as an adapter to connect between these two proteins. Arrows with dashed lines depict increased mRNA expression of Nedd4-1(NE) by activated TNFαR. Proteins in green-filled background are those identified in our BioID/miniTurbo screen as unique binding partners for Nedd4-1(NE). Created in BioRender. Rotin, D. (2026) https://BioRender.com/gss673v
